Epoxylated Fatty Acid Biosynthesis

ModelSEED biochemistry holds 10 reactions in this class.

Broader classes: Unsaturated Fatty Acid Biosynthesis; Fatty Acid Biosynthesis; Fatty Acid and Lipid Biosynthesis

Pathways whose reactions all fall in this class (3):
- vernolate biosynthesis I (5 reactions)
- vernolate biosynthesis II (2 reactions)
- vernolate biosynthesis III (3 reactions)